Complex: [Cu-Zn] Superoxide dismutase complex
Organism: Saccharomyces cerevisiae S288C
Complex Portal accession: CPX-2896
Also called: Copper–zinc superoxide dismutase
Assembly: Homodimer

Catalyzes the breakdown of two superoxide molecules into dioxygen and hydrogen peroxide in two asymmetrical steps using an essential copper atom in the active site of the enzyme. Reduction of the oxidized Cu(II) form of the enzyme by superoxide, releasing dioxygen (reaction 1), alternates with oxidation of the reduced Cu(I) form by another superoxide anion and two protons, generating hydrogen peroxide (reaction 2). Protects the cell guard against free radical species produced during cellular metabolism. SOD1 acquires its copper by forming a heterodimer with the copper chaperone, CCS (CPX-2267), which also is responsible for formation of an intramolecular disulfide bond required to increase the enzymatic activity from approximately 10 % in disulfide-reduced SOD1 to 100 % in disulfide-oxidized SOD1. The copper chaperone, CCS1 (CPX-2895), both delivers the copper and oxidises the disulfide bond. There is also evidence of CCS-independent activation of SOD1.

Properties: Each subunit contains one copper ion, one zinc ion, and an intrasubunit disulfide bond.

Gene Ontology: superoxide dismutase complex (GO:1902693); superoxide dismutase activity (GO:0004784); removal of superoxide radicals (GO:0019430)

Components:
copper(2+) (CHEBI:29036), 2 copies
zinc(2+) (CHEBI:29105), 2 copies
SOD1 (Superoxide dismutase [Cu-Zn], UniProt P00445), 2 copies

EC: 1.15.1.1
Rhea reactions: RHEA:20696
PDB structures: 1F1A, 1B4L, 1B4T, 1F18, 1F1D, 1F1G, 1JCV, 1YAZ, 1YSO, 2JCW
Evidence: physical interaction evidence used in manual assertion (ECO:0000353); intact:EBI-9097846
References: PMID 24061560